Reciprocal Regulation of Hippo and WBP2 Signalling—Implications in Cancer Therapy
Reciprocal Regulation of Hippo and WBP2 Signalling—Implications in Cancer Therapy. Yvonne Xinyi Lim, et al. Cells. 2021 Nov;10(11):3130. PMC8625973, F2

Aberration of the core Hippo pathway components in cancer. (A) Aberrant expression of Hippo components in cancer. Tumour suppressor such as MST/LATS were found to be downregulated at the mRNA and protein level in various cancers, while oncogenic YAP/TAZ were found to be upregulated with tumour progression. (B) Genetic aberrations of the Hippo pathway in cancer. Examples of genetic aberrations: gene amplification, gene fusion, gene deletion and promoter methylation. Created with BioRender.com.

Candidate Homo sapiens genes, from OCR of the figure and alias matching: MST1, LATS1, LATS2, CAMTA1, TFE3, NF2
Candidate Mus musculus genes, from OCR of the figure and alias matching: Mst1, Lats1, Lats2, Camta1, Tfe3, Nf2
